# (+)-Neomatatabiol
KEGG compound C09790

Properties:
Formula: C10H18O2
Exact mass: 170.1307
Mol weight: 170.25

Classification:
Phytochemical compounds > Terpenoids > Monoterpenoids (C10) > Iridoids

Cross-references:
CAS: 21699-53-6
PubChem: 11978
KNApSAcK: C00003090
NIKKAJI: J244.464J
